CD99: pathway-derived functional interactions
Reactome functional interaction network. Organism: Homo sapiens.

- CD99 is acted on by [expression control] SP1.
- CD99 is functionally linked, without direction, to [same complex, shared input] CD99L2, PILRA, PILRB.